bis(8-quinolinolato)copper(II)
Rattus norvegicus, Comparative Toxicogenomics Database, MeSH C047488

Bis(8-quinolinolato)copper(II) results in decreased activity of protein:
- HSD3B4 (PMID 36470526)
